Type: protein
Organism: Homo sapiens

Targets:
1. [this protein] destabilizes BHLHE40 by polyubiquitination. PMID 11278694
2. [this protein] up-regulates FOXL2 by sumoylation at Lys25. PMID 19744555
3. [this protein] up-regulates the activity of MBD4 by sumoylation at Lys215, Lys137, Lys377. PMID 31476572
4. [this protein] up-regulates the activity of N (Nucleoprotein, Severe acute respiratory syndrome-related coronavirus) by sumoylation at Lys62. PMID 17037517
5. [this protein] up-regulates SMAD4 by sumoylation at Lys113, Lys159. PMID 12621041
6. [this protein] stabilizes ZHX1 by sumoylation at Lys626, Lys159, Lys454. PMID 23686912
7. [this protein] down-regulates the activity of CEBPA by sumoylation at Lys161. PMID 12511558
8. [this protein] down-regulates ETV5 by sumoylation. PMID 15857832
9. [this protein] down-regulates the activity of FOS by sumoylation at Lys265; target in AP1. PMID 16055711
10. [this protein] down-regulates the activity of IRF7 by sumoylation at Lys452. PMID 22951831
11. [this protein] down-regulates the activity of JUN by sumoylation at Lys226, Lys254; target in AP1. PMID 16055711
12. [this protein] down-regulates PLAG1 by sumoylation at Lys263, Lys244. PMID 15208321
13. [this protein] down-regulates the activity of SOX6 by sumoylation at Lys404, Lys417. PMID 16442531
14. [this protein] down-regulates MITF by ubiquitination at Lys308. PMID 10673502

Regulator: UBE2I
Identifier: P63279
Protein name: SUMO-conjugating enzyme UBC9